Organism: Homo sapiens

Regulation collected from pathway and interaction resources:
CRBN (Protein cereblon) inhibits [this gene product] [HINT, SIGNOR; PMID 24292623, 24292625, 30042095, 29496670]
GRB2 (Growth factor receptor-bound protein 2) inhibits [this gene product] [HuRI, IntAct, Wang; PMID 25416956, 27107012, 32296183]
IKZF1 (DNA-binding protein Ikaros) inhibits [this gene product] [HPRD, Wang; PMID 9155026]
Signalling regulators without a cited paper, each inhibits [this gene product]: DOK2, GAB2, IL2, IL2RA, IL2RB, IL2RG, JAK1, JAK3, LCK, RASA1, SHC1, SHC2, SHC3, SOCS3, SOS1 [Wang]
Signalling regulators without a cited paper, each activates [this gene product]: MAPK1, MAPK3 [Wang]
AR (Androgen receptor) regulates transcription of [this gene product] [HTRIdb; PMID 20610535]
FOXP3 (Forkhead box protein P3) regulates transcription of [this gene product] [HTRIdb; PMID 20554955]
IKZF1 (DNA-binding protein Ikaros) induces transcription of [this gene product] [ARACNe-GTEx, ExTRI, HTRI, HTRIdb, NTNU.Curated, DoRothEA confidence D; PMID 17383641]
RUNX1 (Runt-related transcription factor 1) induces transcription of [this gene product] [Pavlidis2021; PMID 20385820]
TFAP4 (Transcription factor AP-4) induces transcription of [this gene product] [ExTRI, NTNU.Curated; PMID 17383641]
hsa-miR-125b targets the mRNA of [this gene product] [miRTarBase; PMID 22723551]
Binding partners, no direction known: ABLIM3 [HuRI, IntAct; PMID 25416956, 31515488]; AIRIM [HuRI, IntAct; PMID 25416956, 32296183]; AQP1 [HuRI, InnateDB, IntAct; PMID 25416956, 32296183]; ARMC7 [HuRI, IntAct; PMID 25416956, 27107012, 31515488, 32296183]; ATPAF2 [HINT, HuRI, IntAct; PMID 25910212, 21516116, 25416956, 32296183]; BCL2L1 [HPRD, Lit-BM-17, SPIKE; PMID 11714801, 16189514]; CABP5 [HuRI, IntAct; PMID 25416956, 32296183]; EFHC1 [HINT, HuRI, IntAct; PMID 25910212, 25416956, 31515488, 32296183]; EXOC8 [HuRI, IntAct; PMID 25416956, 31515488, 32296183]; EXOSC5 [HuRI, IntAct; PMID 25416956, 31515488, 32296183]; FARS2 [HuRI, IntAct; PMID 25416956, 32296183]; GEM [HuRI, IntAct; PMID 25416956, 32296183]; HRAS [HPRD, InnateDB, Lit-BM-17; PMID 10369681]; [this gene product] [HPRD, HuRI, IntAct; PMID 9155026, 25416956, 32296183]; IKZF4 [HINT, HPRD; PMID 10978333, 33961781]; IKZF5 [HINT, HPRD, IntAct, Lit-BM-17, SPIKE; PMID 10978333, 33961781, 25416956, 16189514]; KAT5 [HuRI, IntAct; PMID 25416956, 32296183]; LGALS14 [HuRI, IntAct; PMID 25416956, 31515488, 32296183]; MAGOHB [HuRI, IntAct; PMID 21516116, 25416956, 32296183]; MORN3 [HuRI, IntAct; PMID 25416956, 31515488, 32296183]; NEK6 [HuRI, IntAct; PMID 25416956, 29892012, 31515488]; PFDN5 [HuRI, IntAct; PMID 25416956, 31515488, 32296183]; PIN1 [HuRI, IntAct; PMID 25416956, 32296183]; POLR1C [HuRI, IntAct; PMID 25416956, 27107012, 31515488, 32296183]; PRKAB2 [HuRI, IntAct; PMID 21516116, 24722188, 25416956, 27107012, 31515488, 32296183]; RAD51D [HINT, HuRI, IntAct; PMID 25910212, 25416956, 31515488, 32296183]; RBBP8 [HPRD, SPIKE; PMID 12015313, 16189514]; SPG21 [HuRI, IntAct; PMID 25416956, 32296183]; TBC1D22B [HuRI, IntAct; PMID 25416956, 29892012, 31515488, 32296183]; TCAF1 [HuRI, IntAct; PMID 21516116, 25416956, 31515488]
Binding partners, no direction known: TEKT4 [HuRI, IntAct; PMID 21516116, 25416956, 32296183]; TLE5 [HuRI, InnateDB, IntAct; PMID 25416956, 27107012, 32296183]; TSSK3 [HuRI, IntAct; PMID 25416956, 32296183]; TSTD2 [HINT, HuRI, IntAct; PMID 26871637, 25416956, 31515488, 32296183]; UBE2I [HPRD, SPIKE; PMID 16189514, 16713569]

Intercellular roles and location: intracellular

Target: IKZF3
Identifier: Q9UKT9
Protein name: Zinc finger protein Aiolos